ACTG1: innate immunity interactions
Curated in InnateDB. Organism: Homo sapiens.

- ACTG1 interacts with ACTB (physical association). two hybrid, PMID 21516116; two hybrid, PMID 25416956
- ACTG1 interacts with TSGA10 (physical association). affinity chromatography technology, monocyte, peripheral blood, PMID 20797700
- ADRB2 interacts with ACTG1 (physical association). affinity chromatography technology, epithelial cell, embryonic kidney cell line, PMID 23798571
- BMI1 interacts with ACTG1 (physical association). coimmunoprecipitation, epithelial cell, prostate gland, PMID 24457600; affinity chromatography technology, PMID 24457600
- CAP2 interacts with ACTG1 (physical association). affinity chromatography technology, PMID 8761950; two hybrid, PMID 25416956
- CCDC22 interacts with ACTG1 (physical association). two hybrid, PMID 25416956
- CFL1 interacts with ACTG1 (physical association). two hybrid, PMID 25416956
- CFL2 interacts with ACTG1 (physical association). pull down, T cell, embryonic kidney cell line, PMID 16189514; affinity chromatography technology, PMID 16189514; two hybrid, PMID 25416956
- Complex of 3 interactors (physical association). anti bait coimmunoprecipitation, platelet, peripheral blood, PMID 18948217
- DSTN interacts with ACTG1 (physical association). two hybrid, PMID 25416956
- EED interacts with ACTG1 (physical association). anti bait coimmunoprecipitation, epithelial cell, prostate gland, PMID 24457600; affinity chromatography technology, PMID 24457600
- EHHADH interacts with ACTG1 (physical association). two hybrid, PMID 25416956
- EZH2 interacts with ACTG1 (physical association). anti bait coimmunoprecipitation, epithelial cell, prostate gland, PMID 24457600; affinity chromatography technology, PMID 24457600
- IL7R interacts with ACTG1 (physical association). anti bait coimmunoprecipitation, CD4-positive helper T cell, PMID 20167604
- LGALS13 interacts with ACTG1 (physical association). pull down, hepatocyte, liver cell line, PMID 15009185
- RNF2 interacts with ACTG1 (physical association). anti bait coimmunoprecipitation, epithelial cell, prostate gland, PMID 24457600; affinity chromatography technology, PMID 24457600
- SUZ12 interacts with ACTG1 (physical association). anti bait coimmunoprecipitation, epithelial cell, prostate gland, PMID 24457600; affinity chromatography technology, PMID 24457600
- Ubiquitination reaction involving ACTG1 and UBB (ubiquitination reaction). deubiquitinase assay, T cell, T-lymphocyte cell line, PMID 24816145
- WDYHV1 interacts with ACTG1 (physical association). two hybrid, PMID 25416956